Reaction: germanicol = (S)-2,3-epoxysqualene
Mass and charge balanced.

The same reaction in each source database:
- KEGG: (S)-2,3-Epoxysqualene <=> Germanicol
- MetaCyc: (3S)-2,3-epoxy-2,3-dihydrosqualene => germanicol
- Rhea: (S)-2,3-epoxysqualene = germanicol
- ModelSEED: Squalene 2,3-oxide = Germanicol

Names: (S)-2,3-epoxysqualene mutase (cyclizing, germanicol-forming); (3S)-2,3-epoxy-2,3-dihydrosqualenee mutase (cyclizing, germanicol-forming); R09710; RsM1; germanicol synthase
EC numbers: 5.4.99.34 (germanicol synthase)
Source identifiers: KEGG R09710, MetaCyc RXN-9915, Rhea 31003, ModelSEED rxn16556
MetaNetX MNXR113122
